homoserine O-acetyltransferase
Rhea reaction RHEA:13701

Enzyme classification: EC 2.3.1.31, homoserine O-acetyltransferase
Equation: L-homoserine + acetyl-CoA = O-acetyl-L-homoserine + CoA
Left side:
- L-homoserine [L-homoserine zwitterion]: CHEBI:57476; formula C4H9NO3, charge 0; SMILES [NH3+][C@@H](CCO)C(=O)[O-]
- acetyl-CoA [acetyl-CoA(4−)]: CHEBI:57288; formula C23H34N7O17P3S, charge -4; SMILES CC(=O)SCCNC(=O)CCNC(=O)[C@H](O)C(C)(C)COP(=O)([O-])OP(=O)([O-])OC[C@H]1O[C@@H](n2cnc3c(N)ncnc32)[C@H](O)[C@@H]1OP(=O)([O-])[O-]
Right side:
- O-acetyl-L-homoserine [O-acetyl-L-homoserine zwitterion]: CHEBI:57716; formula C6H11NO4, charge 0; SMILES CC(=O)OCC[C@H]([NH3+])C(=O)[O-]
- CoA [coenzyme A(4−)]: CHEBI:57287; formula C21H32N7O16P3S, charge -4; SMILES CC(C)(COP(=O)([O-])OP(=O)([O-])OC[C@H]1O[C@@H](n2cnc3c(N)ncnc32)[C@H](O)[C@@H]1OP(=O)([O-])[O-])[C@@H](O)C(=O)NCCC(=O)NCCS
Reaction SMILES (left to right): [NH3+][C@@H](CCO)C(=O)[O-].CC(=O)SCCNC(=O)CCNC(=O)[C@H](O)C(C)(C)COP(=O)([O-])OP(=O)([O-])OC[C@H]1O[C@@H](N2C=NC3=C2N=CN=C3N)[C@H](O)[C@@H]1OP(=O)([O-])[O-]>>CC(=O)OCC[C@H]([NH3+])C(=O)[O-].CC(C)(COP(=O)([O-])OP(=O)([O-])OC[C@H]1O[C@@H](N2C=NC3=C2N=CN=C3N)[C@H](O)[C@@H]1OP(=O)([O-])[O-])[C@@H](O)C(=O)NCCC(=O)NCCS
Status: approved, chemically balanced.
Gene Ontology function: GO:0004414 homoserine O-acetyltransferase activity
Cross-references: MetaCyc HOMOSERINE-O-ACETYLTRANSFERASE-RXN; KEGG R01776

Enzymes curated in Swiss-Prot (229 proteins, 228 organisms):
- Agrobacterium fabrum (strain C58 / ATCC 33970) (Agrobacterium tumefaciens (strain C58)): metAA, Homoserine O-acetyltransferase (Q7CWE8; experimental; PMID:23085540)
- Bacillus cereus (strain ATCC 10987 / NRS 248): metAA, Homoserine O-acetyltransferase (Q72X44; experimental; PMID:18216013)
- Bacillus cereus (strain ATCC 14579 / DSM 31 / CCUG 7414 / JCM 2152 / NBRC 15305 / NCIMB 9373 / NCTC 2599 / NRRL B-3711): metAA, Homoserine O-acetyltransferase (Q814M3; experimental; PMID:28581482)
- Bacteroides fragilis (strain ATCC 25285 / DSM 2151 / CCUG 4856 / JCM 11019 / LMG 10263 / NCTC 9343 / Onslow / VPI 2553 / EN-2): metAA, Homoserine O-acetyltransferase (Q5LHS7; experimental; PMID:28581482)
- Bifidobacterium adolescentis (strain ATCC 15703 / DSM 20083 / NCTC 11814 / E194a): metAA, Homoserine O-acetyltransferase (A1A3D2; experimental; PMID:28581482)
- Catenibacterium mitsuokai (strain DSM 15897 / JCM 10609 / CCUG 48821 A / CIP 106738 / RCA14-39): metAA, Homoserine O-acetyltransferase (E2NPN0; experimental; PMID:28581482)
- Caulobacter vibrioides (strain ATCC 19089 / CIP 103742 / CB 15) (Caulobacter crescentus): metXA, Homoserine O-acetyltransferase (Q9AAS1; experimental; PMID:28581482)
- Cereibacter sphaeroides (strain ATCC 17023 / DSM 158 / JCM 6121 / CCUG 31486 / LMG 2827 / NBRC 12203 / NCIMB 8253 / ATH 2.4.1.) (Rhodobacter sphaeroides): metAA, Homoserine O-acetyltransferase (Q3J205; experimental; PMID:28581482)
- Chloroflexus aurantiacus (strain ATCC 29366 / DSM 635 / J-10-fl): metXA, Homoserine O-acetyltransferase (A9WKM8; experimental; PMID:28581482)
- Clostridium kluyveri (strain ATCC 8527 / DSM 555 / NBRC 12016 / NCIMB 10680 / K1): metAA, Homoserine O-acetyltransferase (A5N8M0; experimental; PMID:28581482)
- Corynebacterium glutamicum (strain ATCC 13032 / DSM 20300 / JCM 1318 / BCRC 11384 / CCUG 27702 / LMG 3730 / NBRC 12168 / NCIMB 10025 / NRRL B-2784 / 534): metXA, Homoserine O-acetyltransferase (O68640; experimental; PMID:28581482, PMID:9666465)
- Cryptococcus neoformans (strain H99 / ATCC 208821 / CBS 10515 / FGSC 9487) (Cryptococcus neoformans var. grubii serotype A): MET2, Homoserine O-acetyltransferase (J9VIY8; physiological direction left-to-right; experimental; PMID:17353245)
- Cyclobacterium marinum (strain ATCC 25205 / DSM 745 / LMG 13164 / NCIMB 1802) (Flectobacillus marinus): metXA, Homoserine O-acetyltransferase (G0J5N4; experimental; PMID:28581482)
- Deferribacter desulfuricans (strain DSM 14783 / JCM 11476 / NBRC 101012 / SSM1): metXA, Homoserine O-acetyltransferase (D3P9D1; experimental; PMID:28581482)
- Deinococcus geothermalis (strain DSM 11300 / CIP 105573 / AG-3a): metXA, Homoserine O-acetyltransferase (Q1J115; experimental; PMID:28581482)
- Geobacillus kaustophilus: metAA, Homoserine O-acetyltransferase (A0A0D8BWP6; experimental; PMID:28581482)
- Haemophilus influenzae (strain ATCC 51907 / DSM 11121 / KW20 / Rd): metXA, Homoserine O-acetyltransferase (P45131; experimental; PMID:10913262, PMID:28581482)
- Haloferax gibbonsii (strain ATCC 33959 / DSM 4427 / JCM 8863 / NBRC 102184 / NCIMB 2188 / Ma 2.38): metXA, Homoserine O-acetyltransferase (M0HG00; experimental; PMID:28581482)
- Haloferax prahovense (strain DSM 18310 / JCM 13924 / TL6): metXA, Homoserine O-acetyltransferase (M0GNC6; experimental; PMID:28581482)
- Haloferax volcanii (strain ATCC 29605 / DSM 3757 / JCM 8879 / NBRC 14742 / NCIMB 2012 / VKM B-1768 / DS2) (Halobacterium volcanii): metXA, Homoserine O-acetyltransferase (D4GY94; experimental; PMID:28581482)
- Halorubrum lacusprofundi (strain ATCC 49239 / DSM 5036 / JCM 8891 / ACAM 34): metXA, Homoserine O-acetyltransferase (B9LTF0; experimental; PMID:28581482)
- Hyphomonas neptunium (strain ATCC 15444): metAA, Homoserine O-acetyltransferase (Q0BX37; experimental; PMID:28581482)
- Ilyobacter polytropus (strain ATCC 51220 / DSM 2926 / LMG 16218 / CuHBu1): metAA1, Homoserine O-acetyltransferase 1 (E3H7X6; experimental; PMID:28581482); metAA2, Homoserine O-acetyltransferase 2 (E3HDJ8; experimental; PMID:28581482)
- Lactobacillus acidophilus: metA, Serine O-acetyltransferase (A0A1D3PCK2; experimental; PMID:28581482)
- Leptospira interrogans serogroup Icterohaemorrhagiae serovar Lai (strain 56601): metXA, Homoserine O-acetyltransferase (Q8F4I0; experimental; PMID:17927957, PMID:28581482)
- Leuconostoc mesenteroides subsp. mesenteroides (strain ATCC 8293 / DSM 20343 / BCRC 11652 / CCM 1803 / JCM 6124 / NCDO 523 / NBRC 100496 / NCIMB 8023 / NCTC 12954 / NRRL B-1118 / 37Y): metAA, Homoserine O-acetyltransferase (Q03V79; experimental; PMID:28581482)
- Methanobacterium formicicum (strain DSM 3637 / PP1): metXA, Homoserine O-acetyltransferase (K2QXP6; experimental; PMID:28581482)
- Methanobrevibacter ruminantium (strain ATCC 35063 / DSM 1093 / JCM 13430 / OCM 146 / M1) (Methanobacterium ruminantium): metXA, Homoserine O-acetyltransferase (D3E3E4; experimental; PMID:28581482)
- Methanococcoides burtonii (strain DSM 6242 / NBRC 107633 / OCM 468 / ACE-M): metXA, Homoserine O-acetyltransferase (Q12XS2; experimental; PMID:28581482)
- Methanococcus vannielii (strain ATCC 35089 / DSM 1224 / JCM 13029 / OCM 148 / SB): metXA, Homoserine O-acetyltransferase (A6UNL1; experimental; PMID:28581482)
- Methanocorpusculum labreanum (strain ATCC 43576 / DSM 4855 / Z): metXA, Homoserine O-acetyltransferase (A2SQW3; experimental; PMID:28581482)
- Methanohalobium evestigatum (strain ATCC BAA-1072 / DSM 3721 / NBRC 107634 / OCM 161 / Z-7303): metXA, Homoserine O-acetyltransferase (D7E9E0; experimental; PMID:28581482)
- Methanohalophilus mahii (strain ATCC 35705 / DSM 5219 / SLP): metXA, Homoserine O-acetyltransferase (D5E9R7; experimental; PMID:28581482)
- Methanomassiliicoccus intestinalis (strain Issoire-Mx1): metAA, Homoserine O-acetyltransferase (R9T6W8; experimental; PMID:28581482)
- Methanomethylophilus alvi (strain Mx1201): metAA, Homoserine O-acetyltransferase (M9SGV8; experimental; PMID:28581482)
- Methanosalsum zhilinae (strain DSM 4017 / NBRC 107636 / OCM 62 / WeN5) (Methanohalophilus zhilinae): metXA, Homoserine O-acetyltransferase (F7XKY8; experimental; PMID:28581482)
- Methanosarcina acetivorans (strain ATCC 35395 / DSM 2834 / JCM 12185 / C2A): metXA, Homoserine O-acetyltransferase (Q8TME4; experimental; PMID:28581482)
- Methanosphaera stadtmanae (strain ATCC 43021 / DSM 3091 / JCM 11832 / MCB-3): metXA, Homoserine O-acetyltransferase (Q2NGH9; experimental; PMID:28581482)
- Methanosphaerula palustris (strain ATCC BAA-1556 / DSM 19958 / E1-9c): metXA, Homoserine O-acetyltransferase (B8GHE0; experimental; PMID:28581482)
- Natronomonas pharaonis (strain ATCC 35678 / DSM 2160 / CIP 103997 / JCM 8858 / NBRC 14720 / NCIMB 2260 / Gabara) (Halobacterium pharaonis): metXA, Homoserine O-acetyltransferase (Q3IUE8; experimental; PMID:28581482)
- Nautilia profundicola (strain ATCC BAA-1463 / DSM 18972 / AmH): metXA, Homoserine O-acetyltransferase (B9L9I6; experimental; PMID:28581482)
- Novosphingobium aromaticivorans (strain ATCC 700278 / DSM 12444 / CCUG 56034 / CIP 105152 / NBRC 16084 / F199): metAA, Homoserine O-acetyltransferase (Q2GAJ2; experimental; PMID:28581482)
- Parabacteroides distasonis (strain ATCC 8503 / DSM 20701 / CIP 104284 / JCM 5825 / NCTC 11152): metAA, Homoserine O-acetyltransferase (A6LC32; experimental; PMID:28581482)
- Psychroflexus torquis (strain ATCC 700755 / CIP 106069 / ACAM 623): metXA, Homoserine O-acetyltransferase (K4ICC9; experimental; PMID:28581482)
- Rhodopirellula baltica (strain DSM 10527 / NCIMB 13988 / SH1): metXA, Bifunctional methionine biosynthesis protein MetXA/MetW (Q7UG04; experimental; PMID:28581482)
- Ruegeria pomeroyi (strain ATCC 700808 / DSM 15171 / DSS-3) (Silicibacter pomeroyi): metAA, Homoserine O-acetyltransferase (Q5LSN6; experimental; PMID:28581482)
- Salinibacter ruber (strain DSM 13855 / M31): metXA, Homoserine O-acetyltransferase (Q2S5A6; experimental; PMID:28581482)
- Schizosaccharomyces pombe (strain 972 / ATCC 24843) (Fission yeast): met6, Homoserine O-acetyltransferase (O60062; physiological direction left-to-right; experimental; PMID:16216079)
- Shouchella clausii (Alkalihalobacillus clausii): metAA, Homoserine O-acetyltransferase (A0A1D3PDD4; experimental; PMID:28581482)
- Solidesulfovibrio magneticus (strain ATCC 700980 / DSM 13731 / RS-1) (Desulfovibrio magneticus): metXA, Homoserine O-acetyltransferase (C4XNQ9; experimental; PMID:28581482)
- Streptomyces lavendulae: dcsE, L-serine/homoserine O-acetyltransferase (D2Z028; experimental; PMID:20086163)
- Succinatimonas hippei (strain DSM 22608 / JCM 16073 / KCTC 15190 / YIT 12066): metAA, Homoserine O-acetyltransferase (E8LIC0; experimental; PMID:28581482)
- Sulfurimonas autotrophica (strain ATCC BAA-671 / DSM 16294 / JCM 11897 / OK10): metXA, Homoserine O-acetyltransferase (E0UR96; experimental; PMID:28581482)
- Thermoplasmatales archaeon (strain BRNA1): metAA, Homoserine O-acetyltransferase (M4YMP0; experimental; PMID:28581482)
- Thermotoga maritima (strain ATCC 43589 / DSM 3109 / JCM 10099 / NBRC 100826 / MSB8): metAA, Homoserine O-acetyltransferase (Q9WZY3; experimental; PMID:16708165)
- Thermotoga petrophila (strain ATCC BAA-488 / DSM 13995 / JCM 10881 / RKU-1): metAA, Homoserine O-acetyltransferase (A5IIQ2; experimental; PMID:28581482)
- Thermus thermophilus (strain ATCC BAA-163 / DSM 7039 / HB27): metXA, Homoserine O-acetyltransferase (Q9RA51; experimental; PMID:28581482)
- Trichlorobacter lovleyi (strain ATCC BAA-1151 / DSM 17278 / SZ) (Geobacter lovleyi): metXA, Homoserine O-acetyltransferase (B3E278; experimental; PMID:28581482)
- Trichormus variabilis (strain ATCC 29413 / PCC 7937) (Anabaena variabilis): metXA, Homoserine O-acetyltransferase (Q3M5Q6; experimental; PMID:28581482)
- Acetivibrio thermocellus (strain ATCC 27405 / DSM 1237 / JCM 9322 / NBRC 103400 / NCIMB 10682 / NRRL B-4536 / VPI 7372) (Clostridium thermocellum): metAA, Homoserine O-acetyltransferase (A3DGI7; by sequence model)
- Acidiphilium cryptum (strain JF-5): metXA, Homoserine O-acetyltransferase (A5FVN0; by sequence model)
- Agathobacter rectalis (strain ATCC 33656 / DSM 3377 / JCM 17463 / KCTC 5835 / VPI 0990) (Eubacterium rectale): metAA, Homoserine O-acetyltransferase (C4ZCZ4; by sequence model)
- Ascobolus immersus: MET2, Homoserine O-acetyltransferase (P12917; physiological direction left-to-right; by similarity)
- Aspergillus nidulans (strain FGSC A4 / ATCC 38163 / CBS 112.46 / NRRL 194 / M139) (Emericella nidulans): metE, Homoserine O-acetyltransferase (Q9Y875; physiological direction left-to-right; by similarity)
- Azobacteroides pseudotrichonymphae genomovar. CFP2: metAA, Homoserine O-acetyltransferase (B6YQD4; by sequence model)
- Bacillus anthracis (strain A0248): metAA, Homoserine O-acetyltransferase (C3P2G5; by sequence model)
- Bacillus anthracis (strain CDC 684 / NRRL 3495): metAA, Homoserine O-acetyltransferase (C3LFT4; by sequence model)
- Bacillus cereus (strain 03BB102): metAA, Homoserine O-acetyltransferase (C1EQ75; by sequence model)
- Bacillus cereus (strain AH187): metAA, Homoserine O-acetyltransferase (B7HYG6; by sequence model)
- Bacillus cereus (strain AH820): metAA, Homoserine O-acetyltransferase (B7JHN0; by sequence model)
- Bacillus cereus (strain B4264): metAA, Homoserine O-acetyltransferase (B7HG67; by sequence model)
- Bacillus cereus (strain G9842): metAA, Homoserine O-acetyltransferase (B7IRT5; by sequence model)
- Bacillus cereus (strain ZK / E33L): metAA, Homoserine O-acetyltransferase (Q630J5; by sequence model)
- Bacillus cytotoxicus (strain DSM 22905 / CIP 110041 / 391-98 / NVH 391-98): metAA, Homoserine O-acetyltransferase (A7GVF0; by sequence model)
- Bacillus licheniformis (strain ATCC 14580 / DSM 13 / JCM 2505 / CCUG 7422 / NBRC 12200 / NCIMB 9375 / NCTC 10341 / NRRL NRS-1264 / Gibson 46): metAA, Homoserine O-acetyltransferase (Q65IA5; by sequence model)
- Bacillus mycoides (strain KBAB4) (Bacillus weihenstephanensis): metAA, Homoserine O-acetyltransferase (A9VTE3; by sequence model)
- Bacillus pumilus (strain SAFR-032): metAA, Homoserine O-acetyltransferase (A8FED0; by sequence model)
- Bacillus subtilis (strain 168): metAA, Homoserine O-acetyltransferase (P54167; by sequence model)
- Bacillus thuringiensis (strain Al Hakam): metAA, Homoserine O-acetyltransferase (A0RLI8; by sequence model)
- Bacillus thuringiensis subsp. konkukian (strain 97-27): metAA, Homoserine O-acetyltransferase (Q6HAN0; by sequence model)
- Bacillus velezensis (strain DSM 23117 / BGSC 10A6 / LMG 26770 / FZB42) (Bacillus amyloliquefaciens subsp. plantarum): metAA, Homoserine O-acetyltransferase (A7Z5U1; by sequence model)
- Bacteroides fragilis (strain YCH46): metAA, Homoserine O-acetyltransferase (Q64YS9; by sequence model)
- Bacteroides thetaiotaomicron (strain ATCC 29148 / DSM 2079 / JCM 5827 / CCUG 10774 / NCTC 10582 / VPI-5482 / E50): metAA, Homoserine O-acetyltransferase (Q8A531; by sequence model)
- Bradyrhizobium diazoefficiens (strain JCM 10833 / BCRC 13528 / IAM 13628 / NBRC 14792 / USDA 110): metXA, Homoserine O-acetyltransferase (Q89UL7; by sequence model)
- Brevibacillus brevis (strain 47 / JCM 6285 / NBRC 100599): metAA, Homoserine O-acetyltransferase (C0Z4V3; by sequence model)
- Brucella abortus (strain 2308): metAA, Homoserine O-acetyltransferase (Q2YKB2; by sequence model)
- Brucella abortus (strain S19): metAA, Homoserine O-acetyltransferase (B2SBF6; by sequence model)
- Brucella abortus biovar 1 (strain 9-941): metAA, Homoserine O-acetyltransferase (Q577P3; by sequence model)
- Brucella canis (strain ATCC 23365 / NCTC 10854 / RM-666): metAA, Homoserine O-acetyltransferase (A9MBD0; by sequence model)
- Brucella melitensis biotype 1 (strain ATCC 23456 / CCUG 17765 / NCTC 10094 / 16M): metAA, Homoserine O-acetyltransferase (Q8YBV5; by sequence model)
- Brucella melitensis biotype 2 (strain ATCC 23457): metAA, Homoserine O-acetyltransferase (C0RL20; by sequence model)
- Brucella suis (strain ATCC 23445 / NCTC 10510): metAA, Homoserine O-acetyltransferase (A9WYG6; by sequence model)
- Brucella suis biovar 1 (strain 1330): metAA, Homoserine O-acetyltransferase (Q8FWG9; by sequence model)
- Campylobacter jejuni (strain RM1221): metAA, Homoserine O-acetyltransferase (Q5HS71; by sequence model)
- Campylobacter jejuni subsp. jejuni serotype O:2 (strain ATCC 700819 / NCTC 11168): metAA, Homoserine O-acetyltransferase (Q9PLV2; by sequence model)
- Campylobacter jejuni subsp. jejuni serotype O:23/36 (strain 81-176): metAA, Homoserine O-acetyltransferase (A1W1X7; by sequence model)
- Carboxydothermus hydrogenoformans (strain ATCC BAA-161 / DSM 6008 / Z-2901): metXA, Homoserine O-acetyltransferase (Q3AAW2; by sequence model)
- Caulobacter vibrioides (strain NA1000 / CB15N) (Caulobacter crescentus): metXA, Homoserine O-acetyltransferase (B8GZZ0; by sequence model)
- Cereibacter sphaeroides (strain ATCC 17025 / ATH 2.4.3) (Rhodobacter sphaeroides): metAA, Homoserine O-acetyltransferase (A4WUJ2; by sequence model)
- Cereibacter sphaeroides (strain ATCC 17029 / ATH 2.4.9) (Rhodobacter sphaeroides): metAA, Homoserine O-acetyltransferase (A3PK84; by sequence model)
- Cereibacter sphaeroides (strain KD131 / KCTC 12085) (Rhodobacter sphaeroides): metAA, Homoserine O-acetyltransferase (B9KT32; by sequence model)
- Chelativorans sp. (strain BNC1): metAA, Homoserine O-acetyltransferase (Q11DS0; by sequence model)
- Chlorobaculum parvum (strain DSM 263 / NCIMB 8327) (Chlorobium vibrioforme subsp. thiosulfatophilum): metXA, Homoserine O-acetyltransferase (B3QM89; by sequence model)
- Chlorobaculum tepidum (strain ATCC 49652 / DSM 12025 / NBRC 103806 / TLS) (Chlorobium tepidum): metXA, Homoserine O-acetyltransferase (Q8KES7; by sequence model)
- Chlorobium chlorochromatii (strain CaD3): metXA, Homoserine O-acetyltransferase (Q3ARA7; by sequence model)
- Chlorobium luteolum (strain DSM 273 / BCRC 81028 / 2530) (Pelodictyon luteolum): metXA, Homoserine O-acetyltransferase (Q3B5A5; by sequence model)
- Chloroherpeton thalassium (strain ATCC 35110 / GB-78): metXA, Homoserine O-acetyltransferase (B3QZ51; by sequence model)
- Citrifermentans bemidjiense (strain ATCC BAA-1014 / DSM 16622 / JCM 12645 / Bem) (Geobacter bemidjiensis): metXA, Homoserine O-acetyltransferase (B5EAS1; by sequence model)
- Clavibacter michiganensis subsp. michiganensis (strain NCPPB 382): metXA, Homoserine O-acetyltransferase (A5CQM6; by sequence model)
- Clostridium acetobutylicum (strain ATCC 824 / DSM 792 / JCM 1419 / IAM 19013 / LMG 5710 / NBRC 13948 / NRRL B-527 / VKM B-1787 / 2291 / W): metAA, Homoserine O-acetyltransferase (Q97I29; by sequence model)
- Clostridium beijerinckii (strain ATCC 51743 / NCIMB 8052) (Clostridium acetobutylicum): metAA, Homoserine O-acetyltransferase (A6LSX9; by sequence model)
- Clostridium botulinum (strain Alaska E43 / Type E3): metAA, Homoserine O-acetyltransferase (B2UXD0; by sequence model)
- Clostridium botulinum (strain Eklund 17B / Type B): metAA, Homoserine O-acetyltransferase (B2TPE3; by sequence model)
- Clostridium novyi (strain NT): metAA, Homoserine O-acetyltransferase (A0PY42; by sequence model)
- Clostridium tetani (strain Massachusetts / E88): metAA, Homoserine O-acetyltransferase (Q895W4; by sequence model)
- Corynebacterium diphtheriae (strain ATCC 700971 / NCTC 13129 / Biotype gravis): metXA, Homoserine O-acetyltransferase (Q6NIZ3; by sequence model)
- Corynebacterium efficiens (strain DSM 44549 / YS-314 / AJ 12310 / JCM 11189 / NBRC 100395): metXA, Homoserine O-acetyltransferase (Q8FRT0; by sequence model)
- Corynebacterium jeikeium (strain K411): metXA, Homoserine O-acetyltransferase (Q4JTI5; by sequence model)
- Corynebacterium urealyticum (strain ATCC 43042 / DSM 7109): metXA, Homoserine O-acetyltransferase (B1VF43; by sequence model)
- Deinococcus radiodurans (strain ATCC 13939 / DSM 20539 / JCM 16871 / CCUG 27074 / LMG 4051 / NBRC 15346 / NCIMB 9279 / VKM B-1422 / R1): metXA, Homoserine O-acetyltransferase (Q9RVZ8; by sequence model)
- Desulfitobacterium hafniense (strain DSM 10664 / DCB-2): metAA, Homoserine O-acetyltransferase (B8FWT4; by sequence model)
- Desulfitobacterium hafniense (strain Y51): metAA, Homoserine O-acetyltransferase (Q24NB7; by sequence model)
- Desulfotalea psychrophila (strain LSv54 / DSM 12343): metXA, Homoserine O-acetyltransferase (Q6ANV2; by sequence model)
- Desulfovibrio desulfuricans (strain ATCC 27774 / DSM 6949 / MB): metAA, Homoserine O-acetyltransferase (B8IZQ7; by sequence model)
- Dinoroseobacter shibae (strain DSM 16493 / NCIMB 14021 / DFL 12): metAA, Homoserine O-acetyltransferase (A8LKX1; by sequence model)
- Fusarium oxysporum f. sp. lycopersici (strain 4287 / CBS 123668 / FGSC 9935 / NRRL 34936) (Fusarium vascular wilt of tomato): FUB5, Homoserine O-acetyltransferase FUB5 (A0A0D2YG05; curator inference; PMID:25372119)
- Geobacillus kaustophilus (strain HTA426): metAA, Homoserine O-acetyltransferase (Q5KZ14; by sequence model)
- Geobacillus sp. (strain WCH70): metAA, Homoserine O-acetyltransferase (C5DAQ1; by sequence model)
- Geobacter metallireducens (strain ATCC 53774 / DSM 7210 / GS-15): metXA, Homoserine O-acetyltransferase (Q39RX3; by sequence model)
- Geobacter sulfurreducens (strain ATCC 51573 / DSM 12127 / PCA): metXA, Homoserine O-acetyltransferase (Q74AC8; by sequence model)
- Geotalea daltonii (strain DSM 22248 / JCM 15807 / FRC-32) (Geobacter daltonii): metXA, Homoserine O-acetyltransferase (B9M4M5; by sequence model)
- Geotalea uraniireducens (strain Rf4) (Geobacter uraniireducens): metXA, Homoserine O-acetyltransferase (A5GC94; by sequence model)
- Gibberella fujikuroi (strain CBS 195.34 / IMI 58289 / NRRL A-6831) (Bakanae and foot rot disease fungus) (Fusarium fujikuroi): FUB5, Homoserine O-acetyltransferase FUB5 (S0DUX2; curator inference; PMID:26662839)
- Gibberella moniliformis (strain M3125 / FGSC 7600) (Maize ear and stalk rot fungus) (Fusarium verticillioides): FUB5, Homoserine O-acetyltransferase FUB5 (W7N293; curator inference; PMID:25372119)
- Gillisella ampelina (strain ATCC BAA-846 / DSM 112012 / S4) (Agrobacterium vitis): metAA, Homoserine O-acetyltransferase (B9JUF7; by sequence model)
- Gluconobacter oxydans (strain 621H) (Gluconobacter suboxydans): metXA, Homoserine O-acetyltransferase (Q5FUF4; by sequence model)
- Granulibacter bethesdensis (strain ATCC BAA-1260 / CGDNIH1): metXA, Homoserine O-acetyltransferase (Q0BVW2; by sequence model)
- Haemophilus influenzae (strain 86-028NP): metXA, Homoserine O-acetyltransferase (Q4QJY8; by sequence model)
- Halalkalibacterium halodurans (strain ATCC BAA-125 / DSM 18197 / FERM 7344 / JCM 9153 / C-125) (Bacillus halodurans): metAA, Homoserine O-acetyltransferase (Q9KAK7; by sequence model)
- Haloarcula marismortui (strain ATCC 43049 / DSM 3752 / JCM 8966 / VKM B-1809) (Halobacterium marismortui): metXA, Homoserine O-acetyltransferase (Q5UY71; by sequence model)
- Halobacterium salinarum (strain ATCC 700922 / JCM 11081 / NRC-1) (Halobacterium halobium): metXA, Homoserine O-acetyltransferase (P57715; by sequence model)
- Jannaschia sp. (strain CCS1): metAA, Homoserine O-acetyltransferase (Q28PU4; by sequence model)
- Lachnoclostridium phytofermentans (strain ATCC 700394 / DSM 18823 / ISDg) (Clostridium phytofermentans): metAA, Homoserine O-acetyltransferase (A9KPK9; by sequence model)
- Lachnospira eligens (strain ATCC 27750 / DSM 3376 / VPI C15-48 / C15-B4) (Eubacterium eligens): metAA, Homoserine O-acetyltransferase (C4Z0T6; by sequence model)
- Lactococcus lactis subsp. cremoris (strain MG1363): metAA, Homoserine O-acetyltransferase (A2RN61; by sequence model)
- Lactococcus lactis subsp. lactis (strain IL1403) (Streptococcus lactis): metAA, Homoserine O-acetyltransferase (Q9CEC5; by sequence model)
- Leifsonia xyli subsp. xyli (strain CTCB07): metXA, Homoserine O-acetyltransferase (Q6ADB9; by sequence model)
- Leptospira biflexa serovar Patoc (strain Patoc 1 / ATCC 23582 / Paris): metXA, Homoserine O-acetyltransferase (B0SQZ8; by sequence model)
- Leptospira biflexa serovar Patoc (strain Patoc 1 / Ames): metXA, Homoserine O-acetyltransferase (B0SHJ0; by sequence model)
- Leptospira borgpetersenii serovar Hardjo-bovis (strain JB197): metXA, Homoserine O-acetyltransferase (Q04RK8; by sequence model)
- Leptospira borgpetersenii serovar Hardjo-bovis (strain L550): metXA, Homoserine O-acetyltransferase (Q052B3; by sequence model)
- Leptospira interrogans serogroup Icterohaemorrhagiae serovar copenhageni (strain Fiocruz L1-130): metXA, Homoserine O-acetyltransferase (Q72R95; by sequence model)
- Leptospira meyeri: metXA, Homoserine O-acetyltransferase (P94891; by sequence model)
- Listeria innocua serovar 6a (strain ATCC BAA-680 / CLIP 11262): metXA, Homoserine O-acetyltransferase (Q92E58; by sequence model)
- Listeria monocytogenes serotype 4b (strain F2365): metXA, Homoserine O-acetyltransferase (Q722V6; by sequence model)
- Listeria monocytogenes serovar 1/2a (strain ATCC BAA-679 / EGD-e): metXA, Homoserine O-acetyltransferase (Q8Y9D6; by sequence model)
- Lysinibacillus sphaericus (strain C3-41): metAA, Homoserine O-acetyltransferase (B1HPA1; by sequence model)
- Mannheimia succiniciproducens (strain KCTC 0769BP / MBEL55E): metXA, Homoserine O-acetyltransferase (Q65U29; by sequence model)
- Mesorhizobium japonicum (strain LMG 29417 / CECT 9101 / MAFF 303099) (Mesorhizobium loti (strain MAFF 303099)): metXA, Homoserine O-acetyltransferase (Q98G09; by sequence model)
- Moorella thermoacetica (strain ATCC 39073 / JCM 9320): metXA, Homoserine O-acetyltransferase (Q2RIW8; by sequence model)
- Mycobacterium avium (strain 104): metXA, Homoserine O-acetyltransferase (A0QKL5; by sequence model)
- Mycobacterium bovis (strain ATCC BAA-935 / AF2122/97): metXA, Homoserine O-acetyltransferase (P0A5J9; by sequence model)
- Mycobacterium bovis (strain BCG / Pasteur 1173P2): metXA, Homoserine O-acetyltransferase (A1KP32; by sequence model)
- Mycobacterium bovis (strain BCG / Tokyo 172 / ATCC 35737 / TMC 1019): metXA, Homoserine O-acetyltransferase (C1AHF8; by sequence model)
- Mycobacterium leprae (strain Br4923): metXA, Homoserine O-acetyltransferase (B8ZUV9; by sequence model)
- Mycobacterium leprae (strain TN): metXA, Homoserine O-acetyltransferase (O32874; by sequence model)
- Mycobacterium marinum (strain ATCC BAA-535 / M): metXA, Homoserine O-acetyltransferase (B2HDS6; by sequence model)
- Mycobacterium sp. (strain KMS): metXA, Homoserine O-acetyltransferase (A1UC78; by sequence model)
- Mycobacterium sp. (strain MCS): metXA, Homoserine O-acetyltransferase (Q1BCR5; by sequence model)
- Mycobacterium tuberculosis (strain ATCC 25177 / H37Ra): metXA, Homoserine O-acetyltransferase (A5U815; by sequence model)
- Mycobacterium tuberculosis (strain ATCC 25618 / H37Rv): metXA, Homoserine O-acetyltransferase (P9WJY9; by sequence model)
- Mycobacterium tuberculosis (strain CDC 1551 / Oshkosh): metXA, Homoserine O-acetyltransferase (P9WJY8; by sequence model)
- Mycobacterium ulcerans (strain Agy99): metXA, Homoserine O-acetyltransferase (A0PNQ1; by sequence model)
- Mycolicibacterium paratuberculosis (strain ATCC BAA-968 / K-10) (Mycobacterium paratuberculosis): metXA, Homoserine O-acetyltransferase (Q73UB0; by sequence model)
- Mycolicibacterium smegmatis (strain ATCC 700084 / mc(2)155) (Mycobacterium smegmatis): metXA, Homoserine O-acetyltransferase (A0QSZ0; by sequence model)
- Nitrobacter hamburgensis (strain DSM 10229 / NCIMB 13809 / X14): metXA, Homoserine O-acetyltransferase (Q1QQD3; by sequence model)
- Nitrobacter winogradskyi (strain ATCC 25391 / DSM 10237 / CIP 104748 / NCIMB 11846 / Nb-255): metXA, Homoserine O-acetyltransferase (Q3SV39; by sequence model)
- Nocardia farcinica (strain IFM 10152): metXA, Homoserine O-acetyltransferase (Q5Z1C4; by sequence model)
- Nostoc punctiforme (strain ATCC 29133 / PCC 73102): metXA, Homoserine O-acetyltransferase (B2IY96; by sequence model)
- Oceanobacillus iheyensis (strain DSM 14371 / CIP 107618 / JCM 11309 / KCTC 3954 / HTE831): metAA, Homoserine O-acetyltransferase (Q8ET26; by sequence model)
- Paracoccus denitrificans (strain Pd 1222): metAA, Homoserine O-acetyltransferase (A1BAL9; by sequence model)
- Pasteurella multocida (strain Pm70): metXA, Homoserine O-acetyltransferase (P57884; by sequence model)
- Pelagibacter ubique (strain HTCC1062): metXA, Homoserine O-acetyltransferase (Q4FP51; by sequence model)
- Pelobacter propionicus (strain DSM 2379 / NBRC 103807 / OttBd1): metXA, Homoserine O-acetyltransferase (A1AUS2; by sequence model)
- Petrotoga mobilis (strain DSM 10674 / SJ95): metAA, Homoserine O-acetyltransferase (A9BFW1; by sequence model)
- Phocaeicola vulgatus (strain ATCC 8482 / DSM 1447 / JCM 5826 / CCUG 4940 / NBRC 14291 / NCTC 11154) (Bacteroides vulgatus): metAA, Homoserine O-acetyltransferase (A6L1Z3; by sequence model)
- Rhizobium etli (strain CIAT 652): metAA, Homoserine O-acetyltransferase (B3PRW0; by sequence model)
- Rhizobium johnstonii (strain DSM 114642 / LMG 32736 / 3841) (Rhizobium leguminosarum bv. viciae): metAA, Homoserine O-acetyltransferase (Q1MAE9; by sequence model)
- Rhizobium leguminosarum bv. trifolii (strain WSM2304): metAA, Homoserine O-acetyltransferase (B5ZU74; by sequence model)
- Rhizobium meliloti (strain 1021) (Ensifer meliloti) (Sinorhizobium meliloti): metAA, Homoserine O-acetyltransferase (Q92L99; by sequence model)
- Rhizobium rhizogenes (strain K84 / ATCC BAA-868) (Agrobacterium radiobacter): metAA, Homoserine O-acetyltransferase (B9JDI5; by sequence model)
- Rhizorhabdus wittichii (strain DSM 6014 / CCUG 31198 / JCM 15750 / NBRC 105917 / EY 4224 / RW1) (Sphingomonas wittichii): metAA, Homoserine O-acetyltransferase (A5V3T8; by sequence model)
- Rhodopseudomonas palustris (strain ATCC BAA-98 / CGA009): metXA, Homoserine O-acetyltransferase (Q6N1G8; by sequence model)
- Rhodopseudomonas palustris (strain BisB18): metXA, Homoserine O-acetyltransferase (Q20YI1; by sequence model)
- Rhodopseudomonas palustris (strain HaA2): metXA, Homoserine O-acetyltransferase (Q2IS70; by sequence model)
- Rhodospirillum rubrum (strain ATCC 11170 / ATH 1.1.1 / DSM 467 / LMG 4362 / NCIMB 8255 / S1): metXA, Homoserine O-acetyltransferase (Q2RP84; by sequence model)
- Roseobacter denitrificans (strain ATCC 33942 / OCh 114) (Erythrobacter sp. (strain OCh 114)) (Roseobacter denitrificans): metAA, Homoserine O-acetyltransferase (Q165M8; by sequence model)
- Ruegeria sp. (strain TM1040) (Silicibacter sp.): metAA, Homoserine O-acetyltransferase (Q1GGV4; by sequence model)
- Ruminiclostridium cellulolyticum (strain ATCC 35319 / DSM 5812 / JCM 6584 / H10) (Clostridium cellulolyticum): metAA, Homoserine O-acetyltransferase (B8I164; by sequence model)
- Saccharomyces cerevisiae (strain ATCC 204508 / S288c) (Baker's yeast): MET2, Homoserine O-acetyltransferase (P08465; physiological direction left-to-right; by similarity)
- Saccharomyces pastorianus (Lager yeast) (Saccharomyces cerevisiae x Saccharomyces eubayanus): MET2, Homoserine O-acetyltransferase (Q06736; physiological direction left-to-right; by similarity)
- Sinorhizobium fredii (strain NBRC 101917 / NGR234): metAA, Homoserine O-acetyltransferase (C3M9X0; by sequence model)
- Streptococcus gordonii (strain Challis / ATCC 35105 / BCRC 15272 / CH1 / DL1 / V288): metAA, Homoserine O-acetyltransferase (A8AWY1; by sequence model)
- Streptococcus mutans serotype c (strain ATCC 700610 / UA159): metAA, Homoserine O-acetyltransferase (Q8DT96; by sequence model)
- Streptococcus pneumoniae (strain 70585): metAA, Homoserine O-acetyltransferase (C1C8G7; by sequence model)
- Streptococcus pneumoniae (strain ATCC 700669 / Spain 23F-1): metAA, Homoserine O-acetyltransferase (B8ZLT8; by sequence model)
- Streptococcus pneumoniae (strain ATCC BAA-255 / R6): metAA, Homoserine O-acetyltransferase (Q8DP05; by sequence model)
- Streptococcus pneumoniae (strain CGSP14): metAA, Homoserine O-acetyltransferase (B2IR95; by sequence model)
- Streptococcus pneumoniae (strain Hungary19A-6): metAA, Homoserine O-acetyltransferase (B1ICZ6; by sequence model)
- Streptococcus pneumoniae (strain JJA): metAA, Homoserine O-acetyltransferase (C1CFF9; by sequence model)
- Streptococcus pneumoniae (strain P1031): metAA, Homoserine O-acetyltransferase (C1CLS5; by sequence model)
- Streptococcus pneumoniae (strain Taiwan19F-14): metAA, Homoserine O-acetyltransferase (C1CSJ6; by sequence model)
- Streptococcus pneumoniae serotype 19F (strain G54): metAA, Homoserine O-acetyltransferase (B5E6L9; by sequence model)
- Streptococcus pneumoniae serotype 2 (strain D39 / NCTC 7466): metAA, Homoserine O-acetyltransferase (Q04JH2; by sequence model)
- Streptococcus pneumoniae serotype 4 (strain ATCC BAA-334 / TIGR4): metAA, Homoserine O-acetyltransferase (Q97PM9; by sequence model)
- Streptococcus sanguinis (strain SK36): metAA, Homoserine O-acetyltransferase (A3CNR2; by sequence model)
- Streptococcus thermophilus (strain ATCC BAA-250 / LMG 18311): metAA, Homoserine O-acetyltransferase (Q5M3Y7; by sequence model)
- Streptococcus thermophilus (strain ATCC BAA-491 / LMD-9): metAA, Homoserine O-acetyltransferase (Q03K93; by sequence model)
- Streptococcus thermophilus (strain CNRZ 1066): metAA, Homoserine O-acetyltransferase (Q5LZD5; by sequence model)
- Symbiobacterium thermophilum (strain DSM 24528 / JCM 14929 / IAM 14863 / T): metXA, Homoserine O-acetyltransferase (Q67NS3; by sequence model)
- Synechococcus elongatus (strain ATCC 33912 / PCC 7942 / FACHB-805) (Anacystis nidulans R2): metAA, Homoserine O-acetyltransferase (Q31RB6; by sequence model)
- Synechococcus sp. (strain ATCC 27144 / PCC 6301 / SAUG 1402/1) (Anacystis nidulans): metAA, Homoserine O-acetyltransferase (Q5N2Y8; by sequence model)
- Syntrophotalea carbinolica (strain DSM 2380 / NBRC 103641 / GraBd1) (Pelobacter carbinolicus): metXA, Homoserine O-acetyltransferase (Q3A7G2; by sequence model)
- Thermobifida fusca (strain YX): metXA, Homoserine O-acetyltransferase (Q47L17; by sequence model)
- Thermotoga neapolitana (strain ATCC 49049 / DSM 4359 / NBRC 107923 / NS-E): metAA, Homoserine O-acetyltransferase (B9KA88; by sequence model)
- Thermotoga sp. (strain RQ2): metAA, Homoserine O-acetyltransferase (B1LCF0; by sequence model)
- Thermus thermophilus (strain ATCC 27634 / DSM 579 / HB8): metXA, Homoserine O-acetyltransferase (Q5SK89; by sequence model)
- Zymomonas mobilis subsp. mobilis (strain ATCC 31821 / ZM4 / CP4): metXA, Homoserine O-acetyltransferase (Q5NR05; by sequence model)

Literature: PMID:10913262, PMID:28581482, PMID:16708165, PMID:18216013
